# AKAP9-EGLN1-HIF1A-VHL complex

Organism: Homo sapiens
Source: CORUM
Cell line: HEK293 cells
Purification: anti tag coimmunoprecipitation
Reference: PMID 19109240

The muscle-specific AKAP protein (AKAP6) is a HIF-1alpha scaffolding protein. During normoxia, AKAP6 interacts with both, PHD2 (EGLN1) and PHD3 (EGLN3), to anchore HIF1alpha with VHL at the perinuclear membrane of cardiomyocytes leading to increased HIF1alpha degradation. Under hypoxia, however, AKAP9 interacts with the ubiquitin E3 ligase SIAH2 which targets the anchored PHDs for degradation ultimately leading to the stabilization of HIF-1alpha. These results show that the scaffold protein AKAP9 plays a dual role in the hypoxia response regulation.

Subunits (4):
- HIF1A (hypoxia inducible factor 1 subunit alpha): Hypoxia-inducible factor 1-alpha
- AKAP6 (A-kinase anchoring protein 6): A-kinase anchor protein 6
- VHL (von Hippel-Lindau tumor suppressor): von Hippel-Lindau disease tumor suppressor
- EGLN1 (egl-9 family hypoxia inducible factor 1): Egl nine homolog 1

Synonyms: mAKAP-PHD2-HIF-1alpha-VHL complex
Functions: intracellular oxygen homeostasis; regulation of proteasomal protein catabolic process; regulation of cellular response to hypoxia; regulation of hypoxia-inducible factor-1alpha signaling pathway
